Protein sumoylation (Mouse)
GO-CAM causal activity model. Organism: Mus musculus.
wasDerivedFrom: gomodel:R-HSA-3065676 [IRI]
wasDerivedFrom: gomodel:R-HSA-3065678 [IRI]
wasDerivedFrom: gomodel:R-HSA-3065679 [IRI]

Activities in causal order:
1. SUMO-specific endopeptidase activity, enabled by Senp1 [mutant phenotype: PMID 15923632]
   input: Sumo1 [PMID 15923632]
   occurs in: nucleoplasm
   part of: protein sumoylation [PMID 15923632]
   provides input for step 2 (SUMO activating enzyme complex SUMO activating enzyme activity)
2. SUMO activating enzyme activity, enabled by SUMO activating enzyme complex (made of Sae1, Uba2) [direct assay: PMID 15094046]
   occurs in: nucleoplasm [PMID 23832333]
   part of: protein sumoylation [PMID 15094046, PMID 23832333]
   provides input for step 3 (Ube2i SUMO conjugating enzyme activity)
3. SUMO conjugating enzyme activity, enabled by Ube2i [direct assay: PMID 9435231]
   occurs in: nucleoplasm [PMID 18703419]
   part of: protein sumoylation [PMID 9435231]
   provides input for step 4 (Pias1 SUMO ligase activity)
4. SUMO ligase activity, enabled by Pias1 [direct assay: PMID 22539995]
   occurs in: nucleoplasm [PMID 22539995]
   part of: protein sumoylation [PMID 22539995]

Gene products: Pias1, Sae1, Senp1, Sumo1, Uba2, Ube2i